EC 1.5.1.39, FMN reductase [NAD(P)H] (SABIO-RK enzyme)
Other names: FRG; FMNH2:NAD(P)+ oxidoreductase
Class: Oxidoreductases > Acting on the CH-NH group of donors > With NAD(+) or NADP(+) as acceptor

Reactions measured:
- NAD+ + Reduced FMN <-> NADH + H+ + Riboflavin-5-phosphate
- NADP+ + Reduced FMN <-> H+ + NADPH + Riboflavin-5-phosphate
- NADH + H+ + Methyl-4-nitrobenzenesulfonate <-> NAD+ + Reduced methyl-4-nitrobenzenesulfonate
- NADH + H+ + Nitrofurazone <-> NAD+ + Reduced nitrofurazone
- NADH + H+ + p-Nitrophenol <-> NAD+ + Reduced 4-nitrophenol
- 3 NADH + H+ + Cr(VI) <-> 3 NAD+ + Cr(III)